GSK0660
Mus musculus, Comparative Toxicogenomics Database, MeSH C529769

GSK0660 results in increased expression of mRNA:
- Tnf (PMID 21765606)

Interactions in context:
- GSK0660 inhibits the reaction [Bezafibrate results in increased expression of ALPL mRNA] (PMID 21499286)
- GSK0660 inhibits the reaction [Bezafibrate results in increased expression of BMP2 mRNA] (PMID 21499286)
- GSK0660 promotes the reaction [Copper results in increased expression of CXCL2 mRNA] (PMID 21765606)
- GSK0660 inhibits the reaction [Bezafibrate results in increased expression of RUNX2 mRNA] (PMID 21499286)
- GSK0660 promotes the reaction [Copper results in increased expression of TNF mRNA] (PMID 21765606)
